Folate biosynthesis in Escherichia coli
Subsystem of Escherichia coli str. B substr. BL21(DE3) (BioModels MODEL2408040002), a genome-scale metabolic model of Escherichia coli. It holds 13 reactions and 15 genes.
The model assigns no subsystems; reactions are grouped by the KEGG pathway of their KEGG reaction, so a group may be only a fragment of its pathway.

- Chorismate + L-Glutamine → 4-amino-4-deoxychorismate + L-Glutamate in the cytosol. 4-amino-4-deoxychorismate synthase (EC 2.6.1.85), encoded by pabB and pabA.
- 4-amino-4-deoxychorismate → 4-Aminobenzoate + H+ + Pyruvate in the cytosol. 4-aminobenzoate synthase (EC 4.1.3.38), encoded by pabC or ubiC.
- 4-Aminobenzoate + 6-hydroxymethyl-dihydropterin pyrophosphate → Dihydropteroate + Diphosphate in the cytosol. Dihydropteroate synthase (EC 2.5.1.15), encoded by folP.
- ATP + Dihydropteroate + L-Glutamate → ADP + 7,8-Dihydrofolate + H+ + Phosphate in the cytosol. Dihydrofolate synthase (EC 6.3.2.12, 6.3.2.17), encoded by folC.
- 7,8-Dihydrofolate + H+ + Nicotinamide adenine dinucleotide phosphate - reduced ⇌ Nicotinamide adenine dinucleotide phosphate + 5,6,7,8-Tetrahydrofolate in the cytosol. Dihydrofolate reductase (EC 1.5.1.3), encoded by folM or folA.
- 2-Amino-4-hydroxy-6-(erythro-1,2,3-trihydroxypropyl)dihydropteridine triphosphate + H2O → Dihydroneopterin monophosphate + H+ + Diphosphate in the cytosol. Dihydroneopterin triphosphate pyrophosphatase (EC 3.6.1.67), encoded by nudB or mutT.
- Dihydroneopterin monophosphate + H2O → Dihydroneopterin + Phosphate in the cytosol. Dihydroneopterin monophosphate dephosphorylase (EC 3.6.1.-), no gene assigned.
- Dihydroneopterin ⇌ 6-hydroxymethyl dihydropterin + Glycolaldehyde in the cytosol. Dihydroneopterin aldolase reversible (EC 4.1.2.25), encoded by folB.
- 6-hydroxymethyl dihydropterin + ATP → 6-hydroxymethyl-dihydropterin pyrophosphate + AMP + H+ in the cytosol. 6-hydroxymethyl-dihydropterin pyrophosphokinase (EC 2.7.6.3), encoded by folK.
- 2-Amino-4-hydroxy-6-(erythro-1,2,3-trihydroxypropyl)dihydropteridine triphosphate + H2O → Acetaldehyde + 6-carboxy-5,6,7,8-tetrahydropterin + H+ + Inorganic triphosphate in the cytosol. 6-carboxy-5,6,7,8-tetrahydropterin synthase (EC 4.1.2.50), encoded by queD.
- 6-carboxy-5,6,7,8-tetrahydropterin + H+ → 7-deaza-7-carboxyguanine + Ammonium in the cytosol. 7-deaza-7-carboxyguanine synthase (EC 4.3.99.3), no gene assigned.
- ATP + 7-deaza-7-carboxyguanine + Ammonium → ADP + H2O + H+ + Phosphate + 7-cyano-7-carbaguanine in the cytosol. 7-cyano-7-carbaguanine synthase (EC 6.3.4.20), encoded by queC.
- 3 H+ + 2 Nicotinamide adenine dinucleotide phosphate - reduced + 7-cyano-7-carbaguanine → 2 Nicotinamide adenine dinucleotide phosphate + 7-aminomethyl-7-deazaguanine in the cytosol. 7-cyano-7-deazaguanine reductase (EC 1.7.1.13), encoded by queF.